Ganglioside GD2(t18:0)
======================

SwissLipids class SLM:000758466.
Synonyms: N-acetyl-beta-D-galactosaminyl-(1->4)-[N-acetyl-alpha-neuraminosyl-(2->8)-N-acetyl-alpha-neuraminosyl-(2->3)]-beta-D-galactosyl-(1->4)-beta-D-glucosyl-(1<->1')-ceramide(t18:0)(2-)
Parent class: Ganglioside GD2
Formula: C61H103N4O35R
SMILES: [C@@]1(O[C@H]2[C@H]([C@H](O[C@H]([C@@H]2O)O[C@@H]3[C@H](O[C@@H](OC[C@@H]([C@@H]([C@@H](CCCCCCCCCCCCCC)O)O)NC(=O)*)[C@@H]([C@H]3O)O)CO)CO)O[C@H]4[C@@H]([C@H]([C@@H](O)[C@H](O4)CO)O)NC(C)=O)(O[C@]([C@H](NC(=O)C)[C@H](C1)O)([C@@H]([C@H](O[C@]5(O[C@]([C@@H]([C@H](C5)O)NC(C)=O)([C@@H]([C@@H](CO)O)O)[H])C([O-])=O)CO)O)[H])C([O-])=O
ChEBI: CHEBI:141660
Lipid structures in the class: 85